Short transient receptor potential channel 4 (gene TRPC4, UniProt Q9UBN4, HMDBP08076, locus 13q13.3); also called Trp-related protein 4, TrpC4, hTrp-4, hTrp4

Organism: Homo sapiens
Location: Cell membrane; Membrane; Multi-pass membrane protein; Multi-pass membrane protein
General function: Involved in ion channel activity
Specific function: Form a receptor-activated non-selective calcium permeant cation channel. Acts as a cell-cell contact-dependent endothelial calcium entry channel. Probably operated by a phosphatidylinositol second messenger system activated by receptor tyrosine kinases or G-protein coupled receptors. Mediates cation entry, with an enhanced permeability to barium over calcium. May also be activated by intracellular calcium store depletion
Domains: Ion_trans (PF00520), TRP_2 (PF08344)

Associated metabolites
Calcium

Gene Ontology
Component: membrane; membrane part; intrinsic to membrane; integral to membrane; cell part
Function: transmembrane transporter activity; calcium channel activity; cation channel activity; ion channel activity; ion transmembrane transporter activity; substrate-specific transmembrane transporter activity; transporter activity
Process: cation transport; ion transport; transmembrane transport; transport; establishment of localization; di-, tri-valent inorganic cation transport; divalent metal ion transport; calcium ion transport

References
PMID 17081983, PMID 16959974, PMID 15057823, PMID 12154080, PMID 20164195, PMID 19996314, PMID 8646775, PMID 15757897, PMID 17850865, PMID 18048348, PMID 12032305, PMID 11042129, PMID 11163362, PMID 11713258, PMID 16254212, PMID 16144838